Reaction: a cis,cis-delta11,29-C48:2-[acp] + Malonyl-acyl-carrierprotein- = a cis,cis-delta13,31-3-oxo-C50:2-[acp] + CO2 + Holo-ACP-Synthases
Not balanced or not checked.
Compounds:
- a cis,cis-delta11,29-C48:2-[acp] (MNXM11017; metacycM:cis-cis-D11-29-C48-2-ACPs), C62H115N3O9PS*2, charge -1, SMILES [*]N[C@@H](COP(=O)([O-])OCC(C)(C)[C@@H](O)C(=O)NCCC(=O)NCCSC(=O)CCCCCCCCC/C=C\CCCCCCCCCCCCCCCC/C=C\CCCCCCCCCCCCCCCCCC)C([*])=O
- Malonyl-acyl-carrierprotein- (MNXM731940; seedM:cpd11492)
- a cis,cis-delta13,31-3-oxo-C50:2-[acp] (MNXM11022; metacycM:cis-cis-D13-31-3-oxo-C50-2-ACPs), C64H117N3O10PS*2, charge -1, SMILES [*]N[C@@H](COP(=O)([O-])OCC(C)(C)[C@@H](O)C(=O)NCCC(=O)NCCSC(=O)CC(=O)CCCCCCCCC/C=C\CCCCCCCCCCCCCCCC/C=C\CCCCCCCCCCCCCCCCCC)C([*])=O
- CO2 (MNXM13; chebi:16526), CO2, charge 0, SMILES O=C=O
- Holo-ACP-Synthases (MNXM527166; seedM:cpd27255)

The same reaction in each source database:
- ModelSEED: Malonyl-acyl-carrierprotein- + a cis,cis-delta11,29-C48:2-[acp] = CO2 + Holo-ACP-Synthases + a cis,cis-delta13,31-3-oxo-C50:2-[acp]

Names: cis,cis-delta13,31-3-oxo-C50:2-[acyl-carrier protein] synthase; RXN1G-1015.c; beta-ketoacyl-[acyl-carrier-protein] synthase II
EC numbers: 2.3.1.179 (beta-ketoacyl-[acyl-carrier-protein] synthase II)
Source identifiers: ModelSEED rxn26534
MetaNetX MNXR177798
